EC 1.4.4.2: glycine dehydrogenase (aminomethyl-transferring) (BRENDA) (part 1 of 2)
Reaction: glycine + [glycine-cleavage complex H protein]-N6-lipoyl-L-lysine = [glycine-cleavage complex H protein]-S-aminomethyl-N6-dihydrolipoyl-L-lysine + CO2
Class: Oxidoreductases > Acting on the CH-NH2 group of donors > With a disulfide as acceptor
Synonyms: decarboxylase, glycine, GDC, GDCP, GLDC, GLDH, GLDP, Gly decarboxylase complex, Gly decarboxylase H1, glycine cleavage enzyme complex, glycine cleavage H protein, glycine cleavage system H protein 1, Glycine cleavage system P-protein, glycine decarboxylase, glycine decarboxylase (P-protein), glycine decarboxylase complex, glycine decarboxylase complex H, glycine decarboxylase P-protein, glycine dehydrogenase, glycine dehydrogenase (decarboxylating), glycine-cleavage complex, H protein, H-protein, H1 protein, H2 protein, L protein, More, P protein, P-protein, P-protein (glycine decarboxylase), P-subunit, Protein P1, T protein
KEGG pathways: Biosynthesis of secondary metabolites; Glycine, serine and threonine metabolism; Glyoxylate and dicarboxylate metabolism
BRENDA pathways: glycine metabolism
MetaCyc pathways: folate transformations I; folate transformations II (plants); folate transformations III (E. coli); glycine biosynthesis II; glycine cleavage; photorespiration I; photorespiration II; photorespiration III; reductive glycine pathway of autotrophic CO2 fixation

Hiraga, K.; Kikuchi, G. The mitochondrial glycine cleavage system. Purification and properties of glycine decarboxylase from chicken liver mitochondria (1980), J. Biol. Chem., 255, 11664-11670.
Organisms: Gallus gallus
Reaction and mechanism: glycine + [glycine-cleavage complex H protein]-N6-lipoyl-L-lysine = [glycine-cleavage complex H protein]-S-aminomethyl-N6-dihydrolipoyl-L-lysine + CO2 (H-protein ping-pong mechanism)
Natural substrates and products: glycine + lipoylprotein -> S-aminomethyldihydrolipoylprotein + CO2 (reaction is stimulated by lipoic acid which is a functional group of the H-protein); glycine + lipoylprotein -> S-aminomethyldihydrolipoylprotein + CO2 (glycine decarboxylation catalyzed by P-protein alone is extremely low); glycine + lipoylprotein -> S-aminomethyldihydrolipoylprotein + CO2 (lipoyl protein: H-protein, lipoamide can also act as acceptor)
Substrates and products: P-protein also catalyzes exchange of carbonyl carbon of glycine with CO2, reaction greatly stimulated by addition of H protein; the glycine cleavage system consists of 4 protein components: 1. P-protein is a pyridoxal containing protein: a Schiff base is formed between the hydroxyl group of the pyridoxal phosphate and the alpha-NH2 of glycine, the amino group and the alpha-carbon of the glycine are transferred to the lipoamide cofactor of the second enzyme of the complex the H-protein, the alpha-carbonyl group of glycine is lost as CO2, 2. H-protein, 3. T-protein: catalyzes the passage of alpha-carbon from lipoamide of H protein to tetrahydrofolate, alpha-NH2 from glycine is lost as NH4+, 4. L-protein: catalyzes oxidation of reduced lipoamide back to its original form with concomitant reduction of NAD+ to NADH
Cofactors: pyridoxal 5'-phosphate (bound)
KM: 40 mM for glycine
Specific activity: 4.13 µmol/min/mg
Localisation: mitochondrion
Source tissue: liver
Subunits: dimer (alpha2, 2 * 100000, SDS-PAGE)
Molecular weight: 100000 Da (alpha2, 2 * 100000, SDS-PAGE); 208000 Da (sucrose density gradient centrifugation)
Temperature optimum: 37 °C (assay at)
Storage: -20°C, several weeks

Walker, J.L.; Oliver, D.J. Glycine decarboxylase multienzyme complex. Purification and partial characterization from pea leaf mitochondria (1986), J. Biol. Chem., 261, 2214-2221.
Organisms: Pisum sativum
Protein: pea
Natural substrates and products: glycine + lipoylprotein -> S-aminomethyldihydrolipoylprotein + CO2 (lipoyl protein: H-protein, lipoamide can also act as acceptor)
Substrates and products: P-protein also catalyzes exchange of carbonyl carbon of glycine with CO2, reaction greatly stimulated by addition of H protein
Cofactors: pyridoxal 5'-phosphate
Activators (+): dithiothreitol (P and H protein alone jointly catalyze the glycine-CO2 exchange reaction in presence of pyridoxal phosphate and dithiothreitol)
Localisation: mitochondrion
Source tissue: leaf
Subunits: dimer (alpha2, 2 * 98000, SDS-PAGE)
Molecular weight: 98000 Da (alpha2, 2 * 98000, SDS-PAGE); 210000 Da (gel filtration)

Freudenberg, W.; Andreesen, J.R. Purification and partial characterization of the glycine decarboxylase multienzyme complex from Eubacterium acidaminophilum (1989), J. Bacteriol., 171, 2209-2215.
Organisms: Peptoclostridium acidaminophilum
Natural substrates and products: glycine + lipoylprotein -> S-aminomethyldihydrolipoylprotein + CO2 (lipoyl protein: H-protein, lipoamide can also act as acceptor)
Cofactors: pyridoxal 5'-phosphate (loosly bound)
Inhibitors (-): inhibitors of the multienzyme complex
Subunits: tetramer (alpha2beta2, 2 * 59500 + 2 * 54100, SDS-PAGE)
Molecular weight: 54100 Da (alpha2beta2, 2 * 59500 + 2 * 54100, SDS-PAGE); 59500 Da (alpha2beta2, 2 * 59500 + 2 * 54100, SDS-PAGE); 225000 Da (gel filtration)

Fujiwara, K.; Okamura-Ikeda, K.; Motokawa, Y. Amino acid sequence of the phosphopyridoxyl peptide from P-protein of the chicken liver glycine cleavage system (1987), Biochem. Biophys. Res. Commun., 149, 621-627.
Organisms: Gallus gallus
Natural substrates and products: glycine + lipoylprotein -> S-aminomethyldihydrolipoylprotein + CO2 (lipoyl protein: H-protein, lipoamide can also act as acceptor)
Cofactors: pyridoxal 5'-phosphate (pyridoxal phosphate binding site)
Source tissue: liver

Tobin, A.K.; Thorpe, J.R.; Hylton, C.M.; Rawsthorne, S. Spatial and temporal influences on the cell-specific distribution of glycine decarboxylase in leaves of wheat (Triticum aestivum L.) and pea (Pisum sativum L.) (1989), Plant Physiol., 91, 1219-1225.
Organisms: Pisum sativum, Triticum aestivum
Protein: pea [Pisum sativum]; wheat [Triticum aestivum]
Natural substrates and products: glycine + lipoylprotein -> S-aminomethyldihydrolipoylprotein + CO2 (lipoyl protein: H-protein, lipoamide can also act as acceptor) [Triticum aestivum, Pisum sativum]
Localisation: mitochondrion [Triticum aestivum, Pisum sativum]
Source tissue: leaf (spatial and temporal influences on cell-specific distribution in leaves) [Triticum aestivum, Pisum sativum]

Freudenberg, W.; Mayer, F.; Andreesen, J.R. Immunocytochemical localization of proteins P1, P2, P3 of glycine decarboxylase and of the selenoprotein PA of glycine reductase, all involved in anaerobic glycine metabolism of Eubacterium acidaminophilum (1989), Arch. Microbiol., 152, 182-188.
Organisms: Peptoclostridium acidaminophilum
Natural substrates and products: glycine + lipoylprotein -> S-aminomethyldihydrolipoylprotein + CO2 (lipoyl protein: H-protein, lipoamide can also act as acceptor)
Substrates and products: glycine decarboxylase does not occur as a complex of all four proteins, but L-protein takes part in both glycine decarboxylase as well as in glycine reductase reaction
Localisation: cytoplasm (protein P1/P2 complex is located predominantly in the cytoplasm)

Bourguignon, J.; Neuburger, M.; Douce, R. Resolution and characterization of the glycine-cleavage reaction in pea leaf mitochondria. Properties of the forward reaction catalysed by glycine decarboxylase and serine hydroxymethyltransferase (1988), Biochem. J., 255, 169-178.
Organisms: Pisum sativum
Protein: pea
Natural substrates and products: glycine + lipoylprotein -> S-aminomethyldihydrolipoylprotein + CO2 (lipoyl protein: H-protein, lipoamide can also act as acceptor)
Localisation: mitochondrion
Source tissue: leaf (matrix)
Subunits: dimer (alpha2, 2 * 97000, lithium dodecyl sulfate PAGE)
Molecular weight: 97000 Da (alpha2, 2 * 97000, lithium dodecyl sulfate PAGE); 210000 Da (gel filtration)
Storage: -80°C

Fujiwara, K.; Okamura-Ikeda, K.; Ohmura, Y.; Motokawa, Y. Mechanism of the glycine cleavage reaction: retention of C-2 hydrogens of glycine on the intermediate attached to H-protein and evidence for the inability of serine hydroxymethyltransferase to catalyze the glycine decarboxylation (1986), Arch. Biochem. Biophys., 251, 121-127.
Organisms: Bos taurus, Gallus gallus
Reaction and mechanism: glycine + [glycine-cleavage complex H protein]-N6-lipoyl-L-lysine = [glycine-cleavage complex H protein]-S-aminomethyl-N6-dihydrolipoyl-L-lysine + CO2 (mechanism) [Gallus gallus, Bos taurus]
Natural substrates and products: glycine + lipoylprotein -> S-aminomethyldihydrolipoylprotein + CO2 (lipoyl protein: H-protein, lipoamide can also act as acceptor) [Gallus gallus, Bos taurus]

Fujiwara, K.; Motokawa, Y. Mechanism of the glycine cleavage reaction. Steady state kinetic studies of the P-protein-catalyzed reaction (1983), J. Biol. Chem., 258, 8156-8162.
Organisms: Gallus gallus
Reaction and mechanism: glycine + [glycine-cleavage complex H protein]-N6-lipoyl-L-lysine = [glycine-cleavage complex H protein]-S-aminomethyl-N6-dihydrolipoyl-L-lysine + CO2 (mechanism); glycine + [glycine-cleavage complex H protein]-N6-lipoyl-L-lysine = [glycine-cleavage complex H protein]-S-aminomethyl-N6-dihydrolipoyl-L-lysine + CO2 (sequential random bi bi mechanism in which no abortive dead end complex is formed)
Natural substrates and products: glycine + lipoylprotein -> S-aminomethyldihydrolipoylprotein + CO2 (lipoyl protein: H-protein, lipoamide can also act as acceptor)
Inhibitors (-): CO2 (product inhibition); Glycine methyl ester; Modified H-protein (lipoic acid prosthetic group and cysteinyl residues modified with N-ethylmaleimide)
KM: 0.0034 mM for glycine; 5.8 mM for glycine
Source tissue: liver
pH optimum: 7.1 (glycine + lipoylprotein)

Hiraga, K.; Kikuchi, G. The mitochondrial glycine cleavage system: inactivation of glycine decarboxylase as a side reaction of the glycine decarboxylation in the presence of aminomethyl carrier protein (1982), J. Biochem., 92, 1489-1498.
Organisms: Gallus gallus
Natural substrates and products: glycine + lipoylprotein -> S-aminomethyldihydrolipoylprotein + CO2 (lipoyl protein: H-protein, lipoamide can also act as acceptor)
Inhibitors (-): inactivation after incubation with glycine in presence of aminomethyl carrier protein (H-protein), it is a suicide reaction of the P-protein as a side reaction of the glycine decarboxylation

Hiraga, K.; Kikuchi, G. The mitochondrial glycine cleavage system: differential inhibition by divalent cations of glycine synthesis and glycine decarboxylation in the glycine-CO2 exchange (1982), J. Biochem., 92, 937-944.
Organisms: Gallus gallus
Natural substrates and products: glycine + lipoylprotein -> S-aminomethyldihydrolipoylprotein + CO2 (lipoyl protein: H-protein, lipoamide can also act as acceptor)
Inhibitors (-): Co2+ (inhibition of glycine-CO2 exchange by binding of metal with H-protein-bound intermediate of glycine decarboxylation); Cu2+ (inhibition of glycine-CO2 exchange by binding of metal with H-protein-bound intermediate of glycine decarboxylation); Fe2+ (slight inhibition of glycine-CO2 exchange by binding of metal with H-protein-bound intermediate of glycine decarboxylation); Ni2+ (inhibition of glycine-CO2 exchange by binding of metal with H-protein-bound intermediate of glycine decarboxylation); Zn2+ (inhibition of glycine-CO2 exchange by binding of metal with H-protein-bound intermediate of glycine decarboxylation)
Localisation: mitochondrion
Source tissue: liver

Hiraga, K.; Kikuchi, G. The mitochondrial glycine cleavage system. Functional association of glycine decarboxylase and aminomethyl carrier protein (1980), J. Biol. Chem., 255, 11671-11676.
Organisms: Gallus gallus
Natural substrates and products: glycine + lipoylprotein -> S-aminomethyldihydrolipoylprotein + CO2 (reaction is stimulated by lipoic acid which is a functional group of the H-protein); glycine + lipoylprotein -> S-aminomethyldihydrolipoylprotein + CO2 (lipoyl protein: H-protein, lipoamide can also act as acceptor)
Substrates and products: P-protein also catalyzes exchange of carbonyl carbon of glycine with CO2, reaction greatly stimulated by addition of H protein
Activators (+): 2-mercaptoethanol (thiol compound required for maximal activity on glycine-CO2 exchange reaction); dithiothreitol (thiol compound required for maximal activity on glycine-CO2 exchange reaction); GSH (thiol compound required for maximal activity on glycine-CO2 exchange reaction)
Inhibitors (-): K2HPO4 (inhibition of glycine-CO2 exchange reaction); KCl (inhibition of glycine-CO2 exchange reaction); N4-methylglutamine (inhibition of glycine-CO2 exchange reaction)
KM: 3.4 mM for CO2 (glycine-CO2 exchange); 20 mM for glycine (glycine-CO2 exchange)
pH optimum: 6.6 (glycine-CO2 exchange)

Hayasaka, K.; Kochi, H.; Hiraga, K.; Kikuchi, G. Purification and properties of glycine decarboxylase, a component of the glycine cleavage system, from rat liver mitochondria and immunochemical comparison of this enzyme from various sources (1980), J. Biochem., 88, 1193-1199.
Organisms: Rattus norvegicus
Natural substrates and products: glycine + lipoylprotein -> S-aminomethyldihydrolipoylprotein + CO2 (lipoyl protein: H-protein, lipoamide can also act as acceptor)
KM: 0.0074 mM for glycine; 6.6 mM for glycine
Specific activity: 1.045 µmol/min/mg
Localisation: mitochondrion
Source tissue: liver
Subunits: dimer (alpha2, 2 * 105000, SDS-PAGE)
Molecular weight: 105000 Da (alpha2, 2 * 105000, SDS-PAGE); 152000 Da (gel filtration); 210000 Da (sucrose density gradient centrifugation)
pH optimum: 6.7 (glycine-CO2 exchange)

Klein, S.M.; Sagers, R.D. Glycine metabolism. I. Properties of the system catalyzing the exchange of bicarbonate with the carboxyl group of glycine in Peptococcus glycinophilus (1966), J. Biol. Chem., 241, 197-205.
Organisms: Parvimonas micra
Natural substrates and products: glycine + lipoylprotein -> S-aminomethyldihydrolipoylprotein + CO2 (lipoyl protein: H-protein, lipoamide can also act as acceptor)
Cofactors: pyridoxal 5'-phosphate
Inhibitors (-): inhibitors of the multienzyme complex
pH optimum: 7 (glycine-CO2 exchange)

Klein, S.M.; Sagers, R. Glycine metabolism. II. Kinetic and optical studies on the glycine decarboxylase system from Peptococcus glycinophilus (1966), J. Biol. Chem., 241, 206-209.
Organisms: Parvimonas micra
Natural substrates and products: glycine + lipoylprotein -> S-aminomethyldihydrolipoylprotein + CO2 (lipoyl protein: H-protein, lipoamide can also act as acceptor)
Substrates and products: P2 protein-S-aminomethyldihydrolipoyl-L-lysine + bicarbonate <=> ?
Cofactors: pyridoxal 5'-phosphate (2 mol of pyridoxal phosphate bound per mol of enzyme)
KM: 0.0046 mM for pyridoxal 5'-phosphate; 31 mM for bicarbonate; 32 mM for glycine

Motokawa, Y.; Kikuchi, G. Glycine metabolism by rat liver mitochondria. Reconstruction of the reversible glycine cleavage system with partially purified protein components (1974), Arch. Biochem. Biophys., 164, 624-633.
Organisms: Rattus norvegicus
Natural substrates and products: glycine + lipoylprotein -> S-aminomethyldihydrolipoylprotein + CO2 (lipoyl protein: H-protein, lipoamide can also act as acceptor)
Substrates and products: the enzyme is a component of the reversible glycine cleavage system, previously known as glycine synthase
Cofactors: pyridoxal 5'-phosphate
Inhibitors (-): N-ethylmaleimide
Specific activity: 0.053 µmol/min/mg
Localisation: mitochondrion
Source tissue: liver
Thermal stability: 70 °C (1 min, complete loss of activity)
Storage: 0-20°C, 24 h, P-protein in purified P,L-protein fraction, 50-60% loss of activity

Kochi, H.; Kikuchi, G. Mechanism of the reversible glycine cleavage reaction in Arthrobacter globiformis. I. Purification and function of protein components required for the reaction (1974), J. Biochem., 75, 1113-1127.
Organisms: Arthrobacter globiformis
Natural substrates and products: glycine + lipoylprotein -> S-aminomethyldihydrolipoylprotein + CO2 (lipoyl protein: H-protein, lipoamide can also act as acceptor)
Specific activity: 1.9 µmol/min/mg
Molecular weight: 270000 Da (gel filtration)

Sinclair, D.A.; Hong, S.P.; Dawes, I.W. Specific induction by glycine of the gene for the P-subunit of glycine decarboxylase from Saccharomyces cerevisiae (1996), Mol. Microbiol., 19, 611-623.
Organisms: Saccharomyces cerevisiae
Natural substrates and products: glycine + lipoylprotein -> S-aminomethyldihydrolipoylprotein + CO2
Molecular weight: 114400 Da (calculation from cDNA)
Cloning: expression of P-protein in yeast strains DS2-73U and DS2-75U

Besson, V.; Rebeille, F.; Neuburger, M.; Douce, R.; Cossins, E.A. Effects of tetrahydrofolate polyglutamates on the kinetic parameters of serine hydroxymethyltransferase and glycine decarboxylase from pea leaf mitochondria (1993), Biochem. J., 292, 425-430.
Organisms: Pisum sativum
Protein: pea
Natural substrates and products: glycine + lipoylprotein -> S-aminomethyldihydrolipoylprotein + CO2
Localisation: mitochondrion
Source tissue: leaf (matrix)
Temperature optimum: 25 °C (assay at)

Rebeille, F.; Neuburger, M.; Douce, R. Interaction between glycine decarboxylase, serine hydroxymethyltransferase and tetrahydrofolate polyglutamates in pea leaf mitochondria (1994), Biochem. J., 302, 223-228.
Organisms: Pisum sativum
Protein: pea
Natural substrates and products: glycine + lipoylprotein -> S-aminomethyldihydrolipoylprotein + CO2
Localisation: mitochondrion
Source tissue: leaf

Oliver, D.J.; Raman, R. Glycine decarboxylase: protein chemistry and molecular biology of the major protein in leaf mitochondria (1995), J. Bioenerg. Biomembr., 27, 407-414.
Organisms: C3-plants, Pisum sativum
Protein: pea [Pisum sativum]
Natural substrates and products: glycine + lipoylprotein -> S-aminomethyldihydrolipoylprotein + CO2 [Pisum sativum, C3-plants]
Inhibitors (-): serine (competitive inhibitor) [C3-plants]
KM: 6 mM for glycine [C3-plants]
Post-translational modification: proteolytic modification [C3-plants]
Molecular weight: 105000 Da (predicted from amino acids) [Pisum sativum]

Douce, R.; Bourguignon, J.; Macherel, D.; Neuburger, M. The glycine decarboxylase system in higher plant mitochondria: structure, function and biogenesis (1994), Biochem. Soc. Trans., 22, 184-188.
Organisms: C3-plants
Natural substrates and products: glycine + lipoylprotein -> S-aminomethyldihydrolipoylprotein + CO2
Cofactors: pyridoxal 5'-phosphate
Subunits: dimer (alpha2, 2 * 97000)
Molecular weight: 97000 Da (alpha2, 2 * 97000)

Zhang, Q.; Wiskich, J.T. Activation of glycine decarboxylase in pea leaf mitochondria by ATP (1995), Arch. Biochem. Biophys., 320, 250-256.
Organisms: Pisum sativum
Protein: pea
Natural substrates and products: glycine + lipoylprotein -> S-aminomethyldihydrolipoylprotein + CO2
Specific activity: 0.25 µmol/min/mg
Localisation: mitochondrion
Source tissue: leaf

Nakai, T.; Nakagawa, N.; Maoka, N.; Masui, R.; Kuramitsu, S.; Kamiya, N. Coexpression, purification, crystallization and preliminary X-ray characterization of glycine decarboxylase (P-protein) of the glycine-cleavage system from Thermus thermophilus HB8 (2003), Acta Crystallogr. Sect. D, 59, 554-557.
Organisms: Thermus thermophilus, Thermus thermophilus HB8 / ATCC 27634 / DSM 579
Crystal structure: hanging-drop vapour-difffusion method, crystals belong to the trigonal space group P3(1)21 or P3(2)21, with unit-cell parameters a = b = 89.5, c = 371.0 A [Thermus thermophilus]
Names used: glycine decarboxylase (P-protein) [Thermus thermophilus]

Nakai, T.; Nakagawa, N.; Maoka, N.; Masui, R.; Kuramitsu, S.; Kamiya, N. Structure of P-protein of the glycine cleavage system: implications for nonketotic hyperglycinemia (2005), EMBO J., 24, 1523-1536.
Organisms: Thermus thermophilus, Thermus thermophilus HB8 / ATCC 27634 / DSM 579
Cofactors: pyridoxal 5'-phosphate (binding to the apoenzyme induces large open-closed conformational changes, with residues moving up to 13.5 A) [Thermus thermophilus]
Inhibitors (-): Aminooxyacetate [Thermus thermophilus]
Crystal structure: vapour diffusion method with 30% w/v polyethylene glycol 3350 and 100 mM KSCN as the precipitant. Crystal structure of three forms of P-protein: the apoenzyme at 2.4 A resolution, the holoenzyme at 2.1 A resolution and the holoenzyme in complex with a substrate analog inhibitor (aminooxy)acetate [Thermus thermophilus]

Toone, J.R.; Applegarth, D.A.; Kure, S.; Coulter-Mackie, M.B.; Sazegar, P.; Kojima, K.; Ichinohe, A. Novel mutations in the P-protein (glycine decarboxylase) gene in patients with glycine encephalopathy (non-ketotic hyperglycinemia) (2002), Mol. Genet. Metab., 76, 243-249.
Organisms: Homo sapiens
Names used: GLDC; P-protein (glycine decarboxylase)

Sellner, L.; Edkins, E.; Greed, L.; Lewis, B. Detection of mutations in the glycine decarboxylase gene in patients with nonketotic hyperglycinaemia (2005), Mol. Genet. Metab., 84, 167-171.
Organisms: Homo sapiens
Natural substrates and products: nonketotic hyperglycinaemia is an autosomal recessive disorder of glycine metabolism caused by a deficiency in the mitochondrial glycine cleavage enzyme. The majority of cases are caused by mutations in the P-protein
Source tissue: fibroblast
Names used: GLDC

Bykova, N.V.; Keerberg, O.; Parnik, T.; Bauwe, H.; Gardestrom, P. Interaction between photorespiration and respiration in transgenic potato plants with antisense reduction in glycine decarboxylase (2005), Planta, 222, 130-140.
Organisms: Solanum tuberosum
Protein: L. cv. Desiree
Natural substrates and products: in transgenic potato plants with an antisense reduction in P-protein of GDC, the decrease in photorespiratory decarboxylation is compensated for by an increase in respiratory decarboxylation in the light
Names used: P-protein

Mukherjee, M.; Brown, M.T.; McArthur, A.G.; Johnson, P.J. Proteins of the glycine decarboxylase complex in the hydrogenosome of Trichomonas vaginalis (2006), Eukaryot. Cell, 5, 2062-2071.
Organisms: Trichomonas vaginalis
Natural substrates and products: glycine + H-protein-lipoyllysine -> H-protein-S-aminomethyldihydrolipoyllysine + CO2
Substrates and products: glycine + H-protein-lipoyllysine -> H-protein-S-aminomethyldihydrolipoyllysine + CO2; glycine + lipoamide -> (not stated); glycine + rTvH1 protein -> (not stated); glycine + rTvH2 protein -> (not stated); H1 protein substrate for L protein; products: (not stated); H2 protein substrate for L protein; products: (not stated)
Localisation: hydrogenosome; hydrogenosome H1, H2, and L protein. H and L proteins do not form a stable complex in the hydrogenosomes
Subunits: homodimer 2 * 52000, SDS-PAGE, L protein; monomer 1 * 14000, SDS-PAGE, H1 protein, 1 * 15000, SDS-PAGE, H2 protein
Molecular weight: 13900 predicted value TvH1 protein; 14000 recombinant TvH1 protein, analysis of the native mass of TvH1 protein by gel filtration, SDS-PAGE and Western blot; 14800 predicted value TvH2 protein; 15000 recombinant TvH2 protein, analysis of the native mass of TvH2 protein by gel filtration, SDS-PAGE and Western blot; 51800 predicted value TvL protein; 52000 recombinant TvL protein, analysis of the native mass of TvL protein by gel filtration, SDS-PAGE and Western blot
Temperature optimum: 25 assay condition for determination of the interaction of recombinant H an L protein
Cloning: into the pET-29B vector for expression in Escherichia coli BL21DE3 cells, into master-neo(HA)2 plasmid for transfection of Trichomonas vaginalis Trichomonas vaginalis; pET-H1, pET-H2, and pET-L plasmids expressed in Escherichia coli BL21(DE3) cells
Purification: H1, H2, and L protein purified to homogeneity, more than 95% pure; using a nickel-nitrilotriacetic acid-agarose column
Names used: glycine cleavage H protein; glycine decarboxylase complex; glycine dehydrogenase; H1 protein; H2 protein; L protein
KM (mM): 0.0026 rTvH1 protein the apparent Km-value of rTvL for binding rTvH1; 0.0026 H1 protein L protein; 0.0037 rTvH2 protein the apparent Km-value of rTvL for binding rTvH2; 0.0037 H2 protein L protein; 0.043 Lipoamide the apparent Km-value of rTvL for binding the free lipoamide
kcat (1/s): 0.602 Lipoamide kinetic parameter for L protein; 0.84 rTvH1 protein kinetic parameter for L protein; 2.08 rTvH2 protein kinetic parameter for L protein; 6.08 Lipoamide kinetic parameter for L protein
pH Optimum: 7.4 assay condition for determination of the interaction of recombinant H an L protein

Dinopoulos, A.; Kure, S.; Chuck, G.; Sato, K.; Gilbert, D.L.; Matsubara, Y.; Degrauw, T. Glycine decarboxylase mutations: a distinctive phenotype of nonketotic hyperglycinemia in adults (2005), Neurology, 64, 1255-1257.
Organisms: Homo sapiens
Protein: adult patients with mild hyperglycinemia, infantile hypotonia, mental retardation, behavioral hyperirritability, and aggressive outbursts
Natural substrates and products: glycine + H-protein-lipoyllysine -> H-protein-S-aminomethyldihydrolipoyllysine + CO2
Specific activity: mutations have a 6 to 8% of normal glycine decarboxylase activities when expressed in COS7 cells
Variants: A389V (missense mutation, 6-8% of normal GLDC activity when expressed in COS7 cells); R739H (missense mutation, 6-8% of normal GLDC activity when expressed in COS7 cells)
Cloning: missense mutations expressed in COS7 cells; two identified mutations, A389V and R739V, are introduced into the pEUK-(N) expression vector pEUK-(C1) carrying human glycine decarboxylase complementary DNA for expression in COS7 cells
Application: medicine (mutations of the glycine decarboxylase gene are found in patients with nonketotic hyperglycinemia, NKH)
Names used: GLDC; glycine decarboxylase; glycine dehydrogenase

Hagemann, M.; Vinnemeier, J.; Oberpichler, I.; Boldt, R.; Bauwe, H. The glycine decarboxylase complex is not essential for the cyanobacterium Synechocystis sp. strain PCC 6803 (2005), Plant Biol., 7, 15-22.
Organisms: Synechocystis sp., Synechocystis sp. PCC 6803
Protein: strain PCC 6803 [Synechocystis sp.]
Natural substrates and products: glycine + H-protein-lipoyllysine -> H-protein-S-aminomethyldihydrolipoyllysine + CO2 [Synechocystis sp. PCC 6803]
Inhibitors (-): low CO2 concentrations decrease expression of GDC [Synechocystis sp.]
Variants: mutation of the genes for GDC subunits P, T, or H protein. No changes in growth, pigmentation, or photosynthesis in the GDC subunit mutants, regardless of whether or not cultivated at ambient or high CO2 concentrations. Mutation of GDC leads to an increased glycine/serine ratio in the mutant cells. Supplementation of the medium with low glycine concentrations is toxic for the mutants but not for wild-type cells [Synechocystis sp.]; Mu0171 (T protein mutant, from the gene sll0171, an internal 1 kb fragment is deleted and replaced by the aphll gene) [Synechocystis sp. PCC 6803]; Mu293 (P protein mutant, from the gene slr0293, an internal 2.1 kb fragment is deleted and replaced by the aphll gene) [Synechocystis sp. PCC 6803]; Mu879 (H protein mutant, from the gene slr0879, an internal 0.2 kb fragment is deleted and replaced by the aphll gene) [Synechocystis sp. PCC 6803]
Subunits: tetramer (P, T, L and H protein) [Synechocystis sp. PCC 6803]
Cloning: into pGEM-T vector for DNA manipulations and sequence analysis using the Escherichia coli strain TG1 [Synechocystis sp. PCC 6803]
Application: GDC is not necessary for cell viability under standard conditions. GDC is dispensable for Synechocystis [Synechocystis sp.]
Names used: GDC [Synechocystis sp., Synechocystis sp. PCC 6803]; glycine decarboxylase [Synechocystis sp. PCC 6803]; glycine decarboxylase complex [Synechocystis sp., Synechocystis sp. PCC 6803]; glycine dehydrogenase [Synechocystis sp. PCC 6803]; H protein [Synechocystis sp.]; P protein [Synechocystis sp.]; T protein [Synechocystis sp.]

Eisenhut, M.; Kahlon, S.; Hasse, D.; Ewald, R.; Lieman-Hurwitz, J.; Ogawa, T.; Ruth, W.; Bauwe, H.; Kaplan, A.; Hagemann, M. The plant-like C2 glycolate cycle and the bacterial-like glycerate pathway cooperate in phosphoglycolate metabolism in cyanobacteria (2006), Plant Physiol., 142, 333-342.
Organisms: Synechocystis sp., Synechocystis sp. PCC 6803
Protein: strain PCC 6803 [Synechocystis sp.]
Natural substrates and products: glycine + H-protein-lipoyllysine -> H-protein-S-aminomethyldihydrolipoyllysine + CO2 [Synechocystis sp. PCC 6803]
Variants: inactivation of the sll0171 gene by introducing a spectinomycin-resistance cartridge [Synechocystis sp. PCC 6803]; mutant affected in T-protein subunit of GDC shows similar CO2-dependent regulation as wild-type cells. Glycine decarboxylase knockout mutants exposed to low CO2 accumulate far more glycine and lysine than wild-type cells or mutants with inactivated glycerate pathway [Synechocystis sp.]
Subunits: tetramer (T protein, P protein, H protein, L protein) [Synechocystis sp. PCC 6803]
Application: GDC is dispensable for cyanobacterial metabolism [Synechocystis sp.]
Names used: GDC [Synechocystis sp., Synechocystis sp. PCC 6803]; Gly decarboxylase complex [Synechocystis sp.]; glycine decarboxylase [Synechocystis sp.]; glycine decarboxylase complex [Synechocystis sp. PCC 6803]; glycine dehydrogenase [Synechocystis sp. PCC 6803]; T protein [Synechocystis sp.]

Hasse, D.; Mikkat, S.; Thrun, H.A.; Hagemann, M.; Bauwe, H. Properties of recombinant glycine decarboxylase P- and H-protein subunits from the cyanobacterium Synechocystis sp. strain PCC 6803 (2007), FEBS Lett., 581, 1297-1301.
Organisms: Synechocystis sp.
Protein: strain PCC 6803
Substrates and products: glycine + His-tagged H-apoprotein -> ? (very low activity); glycine + lipoate -> ? (very low activity); glycine + lipoylated H-apoprotein -> ? (very low activity); glycine + lipoylated His-tagged H-apoprotein -> ? (very low activity)
KM: 0.47 mM for lipoylated H-apoprotein (P-subunit, at pH 6); 1 mM for lipoylated His-tagged H-apoprotein (P-subunit, at pH 6); 2.84 mM for glycine (P-subunit in the absesence of H-apoprotein, at pH 6); 2.92 mM for glycine (P-subunit in the presence of non-tagged lipoylated H-apoprotein, at pH 8); 2.93 mM for glycine (P-subunit in the presence of His-tagged non-lipoylated H-apoprotein, at pH 6); 3.05 mM for glycine (P-subunit in the presence of His-tagged lipoylated H-apoprotein, at pH 6); 3.14 mM for glycine (P-subunit in the presence of His-tagged lipoylated H-apoprotein, at pH 8); 3.21 mM for glycine (P-subunit in the presence of non-tagged lipoylated H-apoprotein, at pH 6); 12.3 mM for His-tagged H-apoprotein (P-subunit, at pH 6); 12.3 mM for lipoylated H-apoprotein (P-subunit, at pH 8); 12.6 mM for lipoylated His-tagged H-apoprotein (P-subunit, at pH 8)
pH optimum: 6 (P-subunit)
pH stability: 6-8 (P-subunit shows 50% lower activity at pH 8 than at pH 6)
Cloning: expressed in Escherichia coli strains BL21 Gold and LMG194
Names used: GDC; glycine decarboxylase

Rajinikanth, M.; Harding, S.A.; Tsai, C.J. The glycine decarboxylase complex multienzyme family in Populus (2007), J. Exp. Bot., 58, 1761-1770.
Organisms: Populus tremuloides
Protein: gdcP1 (A9PL02)
Localisation: mitochondrion
Source tissue: leaf (highest expression); phloem; root; shoot; stem; xylem (highest expression)
Names used: GDC (GDC is composed of four subunits, designated P-, H-, T-, and L-proteins, encoded by nuclear genes with N-terminal mitochondrial targeting pre-sequences, the Populus genome contains eight transcriptionally active GDC genes, encoding four H-proteins, two T-proteins, and single P- and L-proteins); glycine decarboxylase complex (the glycine decarboxylase complex cooperates with serine hydroxymethyltransferase to mediate photorespiratory glycine-serine interconversion); P-protein

Parys, E.; Jastrzebski, H. Mitochondria from leaf mesophyll cells of C(4) plants are deficient in the H protein of glycine decarboxylase complex (2008), J. Plant Physiol., 165, 1061-1069.
Organisms: Zea mays
Protein: NADP-ME-type C4 plant from cultivar F7nxF2
Substrates and products: glycine + lipoylprotein -> S-aminomethyldihydrolipoylprotein + CO2
Specific activity: 0.02 µmol/min/mg (in 0.3 M mannitol, 10 mM KH2PO4, pH 7.2, with 5 mM MgCl2, 10 mM KCl, 0.1% (w/v) bovine serum albumin, 300 mM thiamine diphosphate, 200 mM NAD+, at 25°C)
Localisation: mitochondrion
Source tissue: leaf; mesophyll
Subunits: heterotetramer (1 * 105000 + 1 * 60000 + 1 * 41000 + 1 * 14000, SDS-PAGE)
Molecular weight: 14000 Da (1 * 105000 + 1 * 60000 + 1 * 41000 + 1 * 14000, SDS-PAGE); 41000 Da (1 * 105000 + 1 * 60000 + 1 * 41000 + 1 * 14000, SDS-PAGE); 60000 Da (1 * 105000 + 1 * 60000 + 1 * 41000 + 1 * 14000, SDS-PAGE); 105000 Da (1 * 105000 + 1 * 60000 + 1 * 41000 + 1 * 14000, SDS-PAGE); 220000 Da (SDS-PAGE)
Purification: ultracentrifugation
Names used: GDC; glycine decarboxylase complex